Bupivacaine
KEGG compound C07529
Also called: Marcaine

## Properties
* Formula: C18H28N2O
* Exact mass: 288.2202
* Mol weight: 288.43

## Comment
* Same as: D07552

## Cross-references
* CAS: 2180-92-9 38396-39-3
* PubChem: 9732
* ChEBI: 3215 77431
* J-GLOBAL: J299.255H J7.351B
